hexacosanedioate (cpd40693) in ModelSEED biochemistry

formula C26H48O4, charge -2; SMILES O=C([O-])CCCCCCCCCCCCCCCCCCCCCCCCC(=O)[O-]; InChIKey JJWZFUFNJNGKAF-UHFFFAOYSA-L

Synonyms: C26:0-DCA(2-)

ChEBI 76312

Formed in:
- O2 + 26-oxohexacosanoate + reduced [NADPH--hemoprotein reductase] <=> H2O + 2 H+ + hexacosanedioate + oxidized [NADPH--hemoprotein reductase] (rxn50931)
- H2O + NAD + 26-oxohexacosanoate => NADH + 2 H+ + hexacosanedioate (rxn51111)